MNXR206294: reaction in the MetaNetX namespace

Reaction: 1-Hexadecenoylglycerophosphoethanolamine (C16:1 Pe, Delta 9) [side 1] = 1-Hexadecenoylglycerophosphoethanolamine (C16:1 Pe, Delta 9) [side 2]
Mass and charge balanced. Transport between compartments.
Compounds:
- 1-Hexadecenoylglycerophosphoethanolamine (C16:1 Pe, Delta 9) (MNXM1560718; vmhM:pe161_hs), C21H42NO7P, charge 0, SMILES CCCCCCC=CCCCCCCCC(=O)OCC(O)COP(=O)(O)OCCN

The same reaction in each source database:
- VMH PE161_HSt1e: 1-Hexadecenoylglycerophosphoethanolamine (C16:1 Pe, Delta 9) [extracellular] => 1-Hexadecenoylglycerophosphoethanolamine (C16:1 Pe, Delta 9) [cytosol]
